Source: MetaCyc pathway diagram

Processes:
1. purine + A + H2O => A(H2) + hypoxanthine
   catalysed by: purine hydroxylase (purine hydroxylase α subunit, purine hydroxylase γ subunit, purine hydroxylase β subunit, purine hydroxylase δ subunit) (needs or is activated by Se0) (inhibited by hydrogen cyanide)
2. NAD+ + H2O + hypoxanthine => H+ + xanthine + NADH
   catalysed by: xanthine oxidoreductase; XD; At4G34890 (inhibited by p-hydroxymercuribenzoate, allopurinol, potassium cyanide); putative xanthine dehydrogenase (XdhB, XdhA, XdhC); purine hydroxylase (purine hydroxylase α subunit, purine hydroxylase γ subunit, purine hydroxylase β subunit, purine hydroxylase δ subunit)
3. guanine + H2O + H+ => ammonium + xanthine
   catalysed by: guanine deaminase; guanine deaminase (needs or is activated by Mn2+ [cytoplasm], Zn2+ [cytoplasm]) (inhibited by 5-amino-4-imidazolecarboxyamide [cytoplasm], p-hydroxymercuribenzoate [cytoplasm]); guanine deaminase (inhibited by Zn2+); GuaD (needs or is activated by Zn2+) (inhibited by o-phenanthroline); guanine deaminase (inhibited by p-chloromercuribenzoate, guanosine, fluoride, adenine, lumazine, allopurinol, adenosine)
4. H2O + xanthine => H+ + 5-ureidoimidazole-4-carboxylate
   catalysed by: xanthine amidohydrolase
5. 2 NAD+ + H2O + 6,8-dihydroxypurine => 2 H+ + urate + 2 NADH
   catalysed by: xanthine dehydrogenase
6. 2 H+ + 5-ureidoimidazole-4-carboxylate + H2O => CO2 + ammonium + 5-aminoimidazole-4-carboxylate
   catalysed by: 4-ureido-5-imidazolecarboxylate amidohydrolase (needs or is activated by Mn2+, Fe2+)
7. 5-aminoimidazole-4-carboxylate => 4-aminoimidazole + CO2
   catalysed by: 4-aminoimidazolecarboxylate decarboxylase
8. H2O + H+ + 4-aminoimidazole => 3,5-dihydro-4H-imidazol-4-one + ammonium
   catalysed by: 4-aminoimidazole deaminase (needs or is activated by Fe2+)
9. H2O + 3,5-dihydro-4H-imidazol-4-one => N-formimino-glycine
   catalysed by: 4-imidazolonase
10. a 5-formiminotetrahydrofolate + 2 H+ <=> a 5,10-methenyltetrahydrofolate + ammonium
   catalysed by: formimidoyltetrahydrofolate cyclodeaminase (inhibited by a tetrahydrofolate, Zn2+); formimidoyltetrahydrofolate cyclodeaminase / glutamate formimidoyltransferase
11. a 5,10-methenyltetrahydrofolate + H2O <=> H+ + a 10-formyltetrahydrofolate
   catalysed by: 5,10-methylenetetrahydrofolate dehydrogenase [multifunctional] (inhibited by 7,8-dihydrofolate monoglutamate); C1-THF synthase; FchA; methenyltetrahydrofolate cyclohydrolase; FolD; 5,10-methylenetetrahydrofolate dehydrogenase [multifunctional]; FolD (inhibited by 10-formyl-tetrahydrofolate mono-L-glutamate)
12. a 10-formyltetrahydrofolate + H2O => a tetrahydrofolate + H+ + formate
   catalysed by: 10-formyltetrahydrofolate dehydrogenase 1; PurU (needs or is activated by met) (inhibited by gly); 10-formyltetrahydrofolate dehydrogenase 2
13. a tetrahydrofolate + N-formimino-glycine <=> gly + a 5-formiminotetrahydrofolate
   catalysed by: glycine formimidoyltransferase (inhibited by Mn2+, Zn2+, Cu2+, Fe2+, 2-hydroxy-2-deaminotetrahydrofolate)
14. phosphate + gly + a reduced thioredoxin + H+ => H2O + an oxidized thioredoxin + acetyl phosphate + ammonium
   catalysed by: glycine reductase (GrdC, GrdB, GrdA) (needs or is activated by Se0)
15. acetyl phosphate + ADP <=> acetate + ATP
   catalysed by: Ack (needs or is activated by Mg2+) (inhibited by diethylpyrocarbonate, phenylglyoxal); acetate kinase; AckA (needs or is activated by Mg2+) (inhibited by p-chloromercuribenzoate); AckA; 129982 [chloroplast]; PurT; acetate kinase (needs or is activated by Mg2+); AckA (needs or is activated by Mn2+) (inhibited by Hg2+, p-hydroxymercuribenzoate); EutQ; EutP
16. NAD+ + formate <=> NADH + CO2
   catalysed by: NAD-dependent formate dehydrogenase (needs or is activated by FMN) (inhibited by azide, nitrate, hydrogen cyanide, NADH, p-hydroxymercuribenzoate); Fdh (inhibited by 5,5'-dithio-bis-2-nitrobenzoate, N-ethylmaleimide, Hg2+, Ag+, hydrogen cyanide, azide); NAD-dependent formate dehydrogenase (needs or is activated by Se0, W+6) (inhibited by EDTA, hydrogen cyanide, O2, hν); formate dehydrogenase 1 (MMP1297, MMP1298); NAD-dependent formate dehydrogenase (NAD-dependent formate dehydrogenase α subunit, NAD-dependent formate dehydrogenase β subunit) (needs or is activated by W+6, an iron-sulfur cluster, FMN) (inhibited by azide); AT5G14780; NAD-dependent formate dehydrogenase (NAD-linked formate dehydrogenase β subunit, NAD-linked formate dehydrogenase γ subunit, NAD-linked formate dehydrogenase α subunit, NAD-linked formate dehydrogenase δ subunit) (needs or is activated by an iron-sulfur cluster, Mo2+, a flavin) (inhibited by NADP+, nitrite, azide, chloride, cyanate); NAD-dependent formate dehydrogenase (NAD-dependent formate dehydrogenase β subunit, NAD-dependent formate dehydrogenase α subunit); formate dehydrogenase
17. NAD+ + xanthine + H2O <=> H+ + NADH + urate
   catalysed by: xanthine oxidoreductase; xanthine dehydrogenase; xanthine dehydrogenase (xanthine dehydrogenase α subunit, xanthine dehydrogenase γ subunit, xanthine dehydrogenase β subunit) (needs or is activated by MoO2-molybdopterin cofactor, an iron-sulfur cluster, FAD, Se0) (inhibited by hydrogen cyanide); XDH; XD; At4G34890 (inhibited by potassium cyanide, p-hydroxymercuribenzoate, allopurinol); putative xanthine dehydrogenase (XdhB, XdhA, XdhC); xanthine oxidase

The pathway described above is: purine nucleobases degradation I (anaerobic)

Identifier: P164-PWY
